# Mannose-6-phosphate isomerase (manA, b1613, UniProt P00946); also called Phosphohexomutase, Phosphomannose isomerase, PMI

Organism: Escherichia coli K-12 MG1655
EC: 5.3.1.8
Location: Cytoplasm (Probable)
General function: Involved in mannose-6-phosphate isomerase activity
Specific function: Involved in the conversion of glucose to GDP-L-fucose, which can be converted to L-fucose, a capsular polysaccharide

## Reactions
Mannose 6-phosphate => Fructose 6-phosphate (PMID 22102590)
α-D-mannose 6-phosphate <=> D-tagatofuranose 6-phosphate
D-tagatofuranose 6-phosphate => α-D-mannose 6-phosphate

## Pathways
Amino sugar and nucleotide sugar metabolism II (PW000887); Mannose Metabolism (PW000822); colanic acid building blocks biosynthesis (PW000951)

## Metabolites
beta-D-Fructose 6-phosphate; D-tagatofuranose 6-phosphate; Fructose 6-phosphate; Mannose 6-phosphate

## Gene Ontology
Function: binding; catalytic activity; cation binding; intramolecular oxidoreductase activity; intramolecular oxidoreductase activity, interconverting aldoses and ketoses; ion binding; isomerase activity; mannose-6-phosphate isomerase activity; metal ion binding; transition metal ion binding; zinc ion binding
Process: carbohydrate metabolic process; metabolic process; primary metabolic process

## References
PMID 9097039, PMID 9278503, PMID 16738553, PMID 6397402, PMID 18723842